Organism: Homo sapiens

Complexes listed under this subunit:
Keratin-25 - Keratin-71 dimer complex: [this subunit], KRT25 [ComplexPortal; PMID 14755292, 32296183, 26181054]

Subunit: KRT71